One subsystem of Published model mus_musculus, a genome-scale metabolic model of an organism that the file does not name: 1 reaction.
The model file names no subsystems; reactions are grouped by the subsystem or pathway that their identifiers have in BiGG, VMH, KEGG or MetaCyc, so a group may be only a fragment of its pathway.

reaction | equation | compartment | EC | gene rule | PMID
pyruvate:NADP+ 2-oxidoreductase (CoA-acetylating) | NADP+_mt [mitochondria] + CoA_mt [mitochondria] + Pyruvate_mt [cytosol] => NADPH_mt [mitochondria] + CO2_mt [cytosol] + Acetyl-CoA_mt [mitochondria] | several | - | - | -

Subsystem: acetyl-CoA biosynthesis II (NADP-dependent pyruvate dehydrogenase)